# UDP-N-acetylglucosamine pyrophosphorylase (QRI1, YDL103C, UniProt P43123)

Organism: Saccharomyces cerevisiae S288C
EC: 2.7.7.23
Location: Cytoplasm
General function: Involved in UDP-N-acetylglucosamine diphosphorylase act
Specific function: UTP + N-acetyl-alpha-D-glucosamine 1-phosphate = diphosphate + UDP-N-acetyl-D-glucosamine

## Reactions
N-Acetyl-glucosamine 1-phosphate + Uridine triphosphate + hydron => Pyrophosphate + Uridine diphosphate-N-acetylglucosamine
Uridine triphosphate + N-acetyl-alpha-D-glucosamine 1-phosphate + hydron <=> Pyrophosphate + Uridine diphosphate-N-acetylglucosamine

## Pathways
Amino sugar and nucleotide sugar metabolism (PW002413); Amino sugar and nucleotide sugar metabolism (ec00520)

## Metabolites
N-Acetyl-glucosamine 1-phosphate; Pyrophosphate; Uridine diphosphate-N-acetylglucosamine; Uridine triphosphate; N-acetyl-alpha-D-glucosamine 1-phosphate; hydron

## Gene Ontology
Function: catalytic activity; transferase activity; transferase activity, transferring phosphorus-containing groups; nucleotidyltransferase activity
Process: metabolic process

## References
PMID 9603950, PMID 7725801, PMID 8896274, PMID 9169867, PMID 14562106, PMID 18407956